BMP7 (bone morphogenetic protein 7)
Signalling relations curated in SPIKE. Organism: Homo sapiens.

- Member of: BMPs (family)
- Upstream: CREB1 activates (+) BMP7 by transcription regulation. CREB1 TF target genes [Sherman 2010, PMID 20864035]
- Upstream: MIR22 inhibits (-) BMP7. Luciferase activity assay [Iliopoulos 2008, PMID 19011694]
- Upstream: MYC activates (+) BMP7 by transcription regulation. MYC putative target genes [Zeller 2006, PMID 17093053]
- Interacts with: BMPR1A (IP) [PMID 16189514]; ACVR1 (IP) [PMID 16189514]; ENG (IP) [PMID 16189514]; NOG (Y2H) [PMID 17145710]